Tetrahydrozoline hydrochloride (JAN/USP)
KEGG drug D01023
Also called: Tyzine (TN)

## Properties
  Formula: C13H16N2. HCl
  Exact mass: 236.1080
  Mol weight: 236.74

## Efficacy
  Vasoconstrictor, alpha1-Adrenergic receptor agonist

## Targets
  ADRA1

## Pathways of the targets
  Neuroactive ligand-receptor interaction (hsa04080)
  Vascular smooth muscle contraction (hsa04270)

## Class
  Cardiovascular agent
  DG01456  Adrenergic receptor agonist
  DG01450  alpha-Adrenergic receptor agonist
  DG01448  alpha1-Adrenergic receptor agonist

## Classification
  Anatomical Therapeutic Chemical (ATC) classification > R RESPIRATORY SYSTEM > R01 NASAL PREPARATIONS > R01A DECONGESTANTS AND OTHER NASAL PREPARATIONS FOR TOPICAL USE > R01AA Sympathomimetics, plain > R01AA06 Tetryzoline
  Anatomical Therapeutic Chemical (ATC) classification > R RESPIRATORY SYSTEM > R01 NASAL PREPARATIONS > R01A DECONGESTANTS AND OTHER NASAL PREPARATIONS FOR TOPICAL USE > R01AB Sympathomimetics, combinations excl. corticosteroids > R01AB03 Tetryzoline
  Anatomical Therapeutic Chemical (ATC) classification > S SENSORY ORGANS > S01 OPHTHALMOLOGICALS > S01G DECONGESTANTS AND ANTIALLERGICS > S01GA Sympathomimetics used as decongestants > S01GA02 Tetryzoline
  USP drug classification > Respiratory Tract/Pulmonary Agents > Cold-Cough > Tetrahydrozoline
  Classification of Japanese OTC drugs > Agents for ophthalmologic use > 62 General eye drops
  Classification of Japanese OTC drugs > Agents for otolaryngologic use > 70 Nasal sprays for inflammation
  Risk category of Japanese OTC drugs > Second-class OTC drugs > Inorganic and organic chemicals > Tetryzoline
  Drug groups > Cardiovascular agent > DG01456  Adrenergic receptor agonist > DG01450  alpha-Adrenergic receptor agonist > DG01448  alpha1-Adrenergic receptor agonist > DG01030  Tetryzoline
  Target-based classification of drugs > G Protein-coupled receptors > Rhodopsin family > Adrenaline > ADRA1

## Comment
  Imidazoline derivative
  ATC code: R01AA06 R01AB03 S01GA02
  Chemical structure group: DG01030
  Product (mixture): D04251<JP>

## Cross-references
  CAS: 522-48-5
  PubChem: 7848086
  ChEBI: 9492
  LigandBox: D01023
  NIKKAJI: J422.622D
